3alpha,7alpha-Dihydroxy-5beta-cholestanoyl-CoA + FAD <=> (24E)-3alpha,7alpha-Dihydroxy-5beta-cholest-24-enoyl-CoA + FADH2
KEGG reaction R04547

Equation
3alpha,7alpha-Dihydroxy-5beta-cholestanoyl-CoA + FAD <=> (24E)-3alpha,7alpha-Dihydroxy-5beta-cholest-24-enoyl-CoA + FADH2

Compounds
  FAD (C00016, C27H33N9O15P2)
  FADH2 (C01352, C27H35N9O15P2)
  3alpha,7alpha-Dihydroxy-5beta-cholestanoyl-CoA (C04644, C48H80N7O19P3S)
  (24E)-3alpha,7alpha-Dihydroxy-5beta-cholest-24-enoyl-CoA (C05447, C48H78N7O19P3S)

Substrate-product pairs
  FAD / FADH2 (RC00126)
  3alpha,7alpha-Dihydroxy-5beta-cholestanoyl-CoA / (24E)-3alpha,7alpha-Dihydroxy-5beta-cholest-24-enoyl-CoA (RC01942)

Enzymes
  (EC 1.3.99.-)

Orthologs
  acyl-ACP dehydrogenase (mbtN, fadE14, K00257)
